Comparison of theoretical maximum yields of pentanol biosynthesis through various biosynthetic pathways
Controlled biosynthesis of odd-chain fuels and chemicals via engineered modular metabolic pathways. Hsien-Chung Tseng, et al. Proc Natl Acad Sci U S A. 2012 Oct 30;109(44):17925-17930. PMC3497732, F3

Comparison of theoretical maximum yields of pentanol biosynthesis through various biosynthetic pathways. The detailed reaction steps of each pathway are shown, including the keto-acid pathway (), reversed β-oxidation cycle (), and our pentanol pathway.
